larp6a (ZFIN:ZDB-GENE-030131-6403)
GO-CAM causal activity model. Organism: Danio rerio.

Annotated activities:
- larp6a has RNA binding [direct assay: PMID 28400296]
- larp6a acts causally upstream of or within somitogenesis [mutant phenotype: PMID 19481601]